HAP31 regulon
Candida albicans SC5314, YEASTRACT+

Systematic name: CR_04290W_A
Product: Hap31p
Targets: 1 genes: 0 with DNA binding evidence, 1 with expression evidence, 0 with both
Sign: positive means that the factor raises the gene's expression

Northern blot - wt vs TF mutant (indirect evidence; PMID 28122000). Strain SC5314. Condition: YPD 30.C. Genes negatively regulated (1):
CAT1
